Reaction: a 5'-end 5'-phospho-2'-deoxyribonucleoside-DNA + AMP = a 5'-end adenosine-5'-diphospho-5'-2'-deoxyribonucleoside-DNA + H2O
Not balanced or not checked.
Compounds:
- a 5'-end 5'-phospho-2'-deoxyribonucleoside-DNA (MNXM1090612; rheaG:13180)
- AMP (MNXM728294; chebi:456215), C10H12N5O7P, charge -2, SMILES NC1=NC=NC2=C1N=CN2[C@@H]1O[C@H](COP(=O)([O-])[O-])[C@@H](O)[C@H]1O
- a 5'-end adenosine-5'-diphospho-5'-2'-deoxyribonucleoside-DNA (MNXM1090613; rheaG:13181)
- H2O (WATER; mnx:WATER), H2O, charge 0, SMILES [H]O[H]

The same reaction in each source database:
- Rhea: a 5'-end adenosine-5'-diphospho-5'-2'-deoxyribonucleoside-DNA + H2O = a 5'-end 5'-phospho-2'-deoxyribonucleoside-DNA + AMP + 2 H(+)

Names: adenosine-5'-diphospho-5'-[DNA] diphosphatase
EC numbers: 3.6.1.71 (adenosine-5'-diphospho-5'-[DNA] diphosphatase)
Source identifiers: Rhea 52128
MetaNetX MNXR169809
